SynGO synapse annotation of Rimbp2
GO-CAM causal activity model. Organism: Mus musculus.
Rationale: It is demonstrated that RIM-BP2 clusters calcium channels to the active zone. The authors use STED microscopy and an antibody against Cav2.1 to show that genetic deletion of RIM-BP2 increases the distance between active zone markers and calcium channels, and electrophysiology to show a modest reduction in release probability. This is in line with findings in the fly NMJ, where removal of RIM-BP leads to a reduction in calcium channel density at the active zone. 3/2/2017 Pim - effect on Ca2+ sensitivity of SV release in Fig.3 (no effect found on global Ca2+-concentration) - effect on VGCC localization shown in Fig.4 - effect on synaptic transmission (STP) shown in Fig.2 (and 3). Experimental description: KO Mouse Generation. RIM-BP2 and RIM-BP1 targeting vector construction and KO mouse generation by standard homologous recombination were performed by genOway.

Annotated activities:
1. activity of Rimbp2 [PMID 27671655]
   part of: regulation of calcium-dependent activation of synaptic vesicle fusion (occurs in glutamatergic synapse (part of hippocampal formation)) [PMID 27671655]

Gene products: Rimbp2